Candidate Homo sapiens genes, from OCR of the figure and alias matching: MTOR, SIRT1, SIRT3, CD38, FOXO1, FOXO3, F3
Candidate Mus musculus genes, from OCR of the figure and alias matching: Mtor, Sirt1, Sirt3, Cd38, Foxo1, Foxo3, F3

Caption: Select redox signaling pathways underlying sarcopenia. Lines between boxes indicate signaling pathway connections. Arrowheads represent an increase or promotion, while block heads represent inhibition. Dashed lines indicate pathways with a minor or negligible role in sarcopenia. Arrows within boxes show changes in sarcopenia based on upstream signals. Abbreviations: AMPK: 5′ adenosine monophosphate-activated protein kinase; Ca2+: calcium ions; CD38: cluster of differentiation 38; H2O2: hydrogen peroxide; mTOR: mechanistic target of rapamyacin; NAD+: nicotinamide adenine dinucleotide; NF-κB: nuclear factor kappa-light-chain-enhancer of activated B cells; NMJ: neuromuscular junction; Nrf2: nuclear factor erythroid 2-related factor 2; PGC-1α: peroxisome proliferator-activated receptor gamma coactivator 1-alpha; ROS: reactive oxygen species; SIRT: sirtuin; TNFα: tumor necrosis factor alpha; UPS: ubiquitin-proteosome system.
Paper: Redox Signaling and Sarcopenia: Searching for the Primary Suspect. Nicholas A. Foreman, et al. Int J Mol Sci. 2021 Aug;22(16):9045. PMC8396474, F1
Pathway figure: Redox Signaling and Sarcopenia: Searching for the Primary Suspect
